MNXR140928: UDP-N-acetylmuramate:L-alanyl-gamma-D-glutamyl-meso-diaminopimelate ligase

Reaction: UDP-N-acetyl-alpha-D-muramate + L-alanyl-gamma-D-glutamyl-meso-2,6-diaminoheptanedioate + ATP = UDP-N-acetyl-alpha-D-muramoyl-L-alanyl-gamma-D-glutamyl-meso-2,6-diaminopimelate + 2 H(+) + ADP + phosphate
Mass and charge balanced.
Compounds:
- UDP-N-acetyl-alpha-D-muramate (MNXM1107410; chebi:70757), C20H28N3O19P2, charge -3, SMILES CC(=O)N[C@H]1[C@@H](OP(=O)([O-])OP(=O)([O-])OC[C@H]2O[C@@H](N3C=CC(=O)NC3=O)[C@H](O)[C@@H]2O)O[C@H](CO)[C@@H](O)[C@@H]1O[C@H](C)C(=O)[O-]
- L-alanyl-gamma-D-glutamyl-meso-2,6-diaminoheptanedioate (MNXM1107671; chebi:138879), C15H26N4O8, charge 0, SMILES C[C@H](N)C(=O)N[C@H](CCC(=O)N[C@@H](CCC[C@@H](N)C(=O)O)C(=O)O)C(=O)O
- ATP (MNXM3; chebi:30616), C10H12N5O13P3, charge -4, SMILES NC1=NC=NC2=C1N=CN2[C@@H]1O[C@H](COP(=O)([O-])OP(=O)([O-])OP(=O)([O-])[O-])[C@@H](O)[C@H]1O
- UDP-N-acetyl-alpha-D-muramoyl-L-alanyl-gamma-D-glutamyl-meso-2,6-diaminopimelate (MNXM1446; chebi:83905), C35H51N7O26P2, charge -4, SMILES CC(=O)N[C@H]1[C@@H](OP(=O)([O-])OP(=O)([O-])OC[C@H]2O[C@@H](N3C=CC(=O)NC3=O)[C@H](O)[C@@H]2O)O[C@H](CO)[C@@H](O)[C@@H]1O[C@H](C)C(=O)N[C@@H](C)C(=O)N[C@H](CCC(=O)N[C@@H](CCC[C@@H]([NH3+])C(=O)[O-])C(=O)[O-])C(=O)[O-]
- H(+) (MNXM1; mnx:PROTON), H, charge 1, SMILES [H+]
- ADP (MNXM40333; chebi:456216), C10H12N5O10P2, charge -3, SMILES NC1=NC=NC2=C1N=CN2[C@@H]1O[C@H](COP(=O)([O-])OP(=O)([O-])[O-])[C@@H](O)[C@H]1O
- phosphate (MNXM9; chebi:43474), HO4P, charge -2, SMILES [H]OP(=O)([O-])[O-]
EC numbers: 6.3.2.-; 6.3.2.45 (UDP-N-acetylmuramate L-alanyl-gamma-D-glutamyl-meso-2,6-diaminoheptanedioate ligase)

The same reaction in each source database:
- BiGG UM3PL (UDP-N-acetylmuramate:L-alanyl-gamma-D-glutamyl-meso-diaminopimelate ligase): ADP C10H12N5O10P2 + H+ + Phosphate + UDP-N-acetylmuramoyl-L-alanyl-D-gamma-glutamyl-meso-2,6-diaminopimelate = L-alanine-D-glutamate-meso-2,6-diaminoheptanedioate + ATP C10H12N5O13P3 + UDP-N-acetylmuramate
- KEGG R10901 (UDP-N-acetylmuramate:L-alanyl-gamma-D-glutamyl-meso-2,6-diaminoheptandioate ligase): ATP + UDP-N-acetylmuramate + L-Alanyl-gamma-D-glutamyl-meso-2,6-diaminoheptanedioate <=> ADP + Orthophosphate + UDP-N-acetylmuramoyl-L-alanyl-gamma-D-glutamyl-meso-2,6-diaminopimelate
- MetaCyc RXN0-2361: UDP-N-acetyl-alpha-D-muramate + L-alanyl-gamma-D-glutamyl-meso-diaminopimelate + ATP => H+ + UDP-MurNAc-L-Ala-gamma-D-Glu-meso-DAP + ADP + phosphate
- ModelSEED rxn26012 (RXN0-2361.c): ATP + UDP-MurNAc + L-Ala-D-Glu-meso-A2pm = ADP + Phosphate + H+ + UDP-N-acetylmuramoyl-L-alanyl-D-gamma-glutamyl-meso-2-6-diaminopimelate
- ModelSEED rxn41830: ATP + UDP-MurNAc + L-Ala-gamma-D-Glu-Dap = ADP + Phosphate + H+ + UDP-N-acetylmuramoyl-L-alanyl-D-gamma-glutamyl-meso-2-6-diaminopimelate
